References for The Mycobacterial 2 TMS Phage Holin (M2 Hol) Family (TC 1.E.36)
============================================================

Catalao MJ., Gil F., Moniz-Pereira J., Sao-Jose C. and Pimentel M. (2013). Diversity in bacterial lysis systems: bacteriophages show the way. FEMS Microbiol Rev. 37(4):554-71.
Delisle, A.L., G.J. Barcak, and M. Guo. (2006). Isolation and expression of the lysis genes of Actinomyces naeslundii phage Av-1. Appl. Environ. Microbiol. 72: 1110-1117.
Gan, Y., P. Liu, T. Wu, and S. Guo. (2016). Different characteristics between mycobacteriophage Chy1 and D29, which were classified as cluster A2 mycobacteriophages. Indian J. Med. Microbiol. 34: 186-192.
Kamilla, S. and V. Jain. (2015). Mycobacteriophage D29 holin C-terminal region functionally assists in holin aggregation and bacterial cell death. FEBS J. [Epub: Ahead of Print]
Lella, M. and R. Mahalakshmi. (2013). Pro-Gly mediated conformational switch of mycobacteriophage D29 holin transmembrane domain I is lipid concentration driven. Chem Commun (Camb) 49: 9594-9596.
Lella, M. and R. Mahalakshmi. (2016). Engineering a Transmembrane Nanopore Ion Channel from a Membrane Breaker Peptide. J Phys Chem Lett 7: 2298-2303.
Lella, M. and R. Mahalakshmi. (2016). Solvation Driven Conformational Transitions in the Second Transmembrane Domain of Mycobacteriophage Holin. Biopolymers. [Epub: Ahead of Print]
Leprince, A., M. Nuytten, E. July, C. Tesseur, and J. Mahillon. (2022). Getting Outside the Cell: Versatile Holin Strategies Used by Distinct Phages to Leave Their Bacillus thuringiensis Host. J. Virol. 96: e0069622.
Zhao, Q., X. Shi, M. Liu, and L. Ji. (2025). Isolation and complete genome sequence of a novel Mycobacterium phage MS619. Virus Genes. [Epub: Ahead of Print]